Inactivation of NFKB pathway by bortezomib
Bortezomib as the First Proteasome Inhibitor Anticancer Drug: Current Status and Future Perspectives. D. Chen, et al. Curr Cancer Drug Targets. ;11(3):239-253. PMC3306611, Fig. (3)

Inactivation of NF-κB pathway by bortezomib. In response to external stress, the IκB becomes phosphorylated by IKK and degraded by the proteasome. With the degradation of IκB, the NF-κB complex then translocates into the nucleus and promotes transcription of a series of pro-survival genes. Proteasome inhibition prevents the activation of NF-κB and increases the susceptibility of malignant cells to chemotherapeutic drugs.

Automatic matches of the figure's words to Homo sapiens gene names (unchecked): NFKB1, CHUK, IKBKB, CCND1, BCL2L1, IKBKG
